post-transcriptional regulation enabled by zc3h12aa, zc3hc12ab and zc3h12b (D.rerio)
GO-CAM causal activity model. Organism: Danio rerio.
Gene products: zc3h12aa, zc3h12ab, zc3h12b

Activities:
1. mRNA 3'-UTR binding, enabled by zc3h12aa [direct assay: PMID 37001786]
   part of: post-transcriptional regulation of gene expression [PMID 37001786]
2. mRNA 3'-UTR binding, enabled by zc3h12ab [direct assay: PMID 37001786]
   part of: post-transcriptional regulation of gene expression [PMID 37001786]
3. mRNA 3'-UTR binding, enabled by zc3h12b [direct assay: PMID 37001786]
   part of: post-transcriptional regulation of gene expression [PMID 37001786]